Relations of Homo sapiens FARSA in Comparative Toxicogenomics Database, through Pathway Commons
This database curates links between chemicals and genes. Its gene-to-gene pairs are inferred by rule, often only because both genes are linked to the same chemical, so the cited papers may not show a direct effect.

FARSA has its expression controlled by INS [PMID 28628672].
FARSA is affected by 1-chloro-2,4-dinitrobenzene; 17beta-estradiol [PMID 19167446, 22574217, 31614463]; 2,2',4,4'-Tetrabromodiphenyl ether [PMID 31675489]; 2,4,6-tribromophenol [PMID 31675489]; 2,4-dibromophenyl 2,4,6-tribromophenyl ether [PMID 31675489]; 2-amino-14,16-dimethyloctadecan-3-ol [PMID 32044396]; 3,3',5,5'-tetrabromobisphenol A [PMID 31675489]; 3-isobutyl-1-methyl-7H-xanthine [PMID 28628672]; 4,4'-sulfonyldiphenol [PMID 34186270]; Bisphenol B [PMID 34186270]; N(alpha)-methyl-L-tryptophan [PMID 31054353]; Selenium [PMID 19244175]; Vitamin E [PMID 19244175]; acrolein [PMID 32699268, 32845096]; acrylamide [PMID 32763439]; aflatoxin B1 [PMID 28458013, 30157460]; alpha-pinene [PMID 32699268]; aristolochic acid A [PMID 33212167]; benzo[a]pyrene [PMID 27901495]; bisphenol A [PMID 34186270]; bisphenol F [PMID 28628672, 34186270]; bortezomib [PMID 20977926]; caffeine [PMID 31195006]; cisplatin [PMID 27594783]; clozapine [PMID 34122009].
FARSA is affected by cobalt dichloride [PMID 19376846]; copper(II) sulfate [PMID 19549813]; cyclosporin A [PMID 20106945, 22147139]; decabromodiphenyl ether [PMID 31675489]; dexamethasone [PMID 28628672]; doxorubicin [PMID 29803840]; ethyl methanesulfonate [PMID 23649840]; indometacin [PMID 28628672]; ivermectin [PMID 32959892]; nickel atom [PMID 25583101]; ozone [PMID 32699268, 32845096]; ribonucleotide; sodium arsenite [PMID 30528433]; sunitinib [PMID 31533062]; urethane [PMID 28818685]; valproic acid [PMID 23179753]; volatile organic compound [PMID 32699268].